Putrescine biosynthesis via agmatine pathway in Shigella flexneri serotype 5b (strain 8401)

Class: Amine and polyamine biosynthesis

Sub-pathway: putrescine from agmatine
Step 1 of 1: Agmatinase, gene speB (SFV_2989), UniProt Q0T0V7, EC 3.5.3.11
  agmatine + H2O = urea + putrescine [RHEA:13929]
  Cofactors: Mn(2+)
  Evidence for the pathway: by sequence model
